hsa-miR-93-5p (part 1 of 2)
Homo sapiens, miRTarBase

Content: experimentally tested microRNA to target interactions; genes are those of the organism named

Repressed targets with strong evidence (36):
- ABCA1 (ATP binding cassette subfamily A member 1): ELISA, Luciferase reporter assay, qRT-PCR, Western blot (site GCACUUU, GAUCAAU); PMID 25785043
- ANG (angiogenin): Luciferase reporter assay, Western blot; PMID 28401709
- ATG16L1 (autophagy related 16 like 1): Immunofluorescence, Immunohistochemistry, In situ hybridization, Luciferase reporter assay, Western blot (site UUUGCCCGGUGAACUCACUUUAA, UUUGCCCGGUGAACUCUGAAUAA); PMID 24036151
- BTG2 (BTG anti-proliferation factor 2): Luciferase reporter assay, Western blotting, qRT-PCR (site CUUCUUUAUGAUGUUCACUUUAA); PMID 34861847
- CDKN1A (cyclin dependent kinase inhibitor 1A): Luciferase reporter assay, Microarray, Western blot; qRT-PCR, Luciferase reporter assay, Western blot; Luciferase reporter assay, Western blot (site AGAAGUAAACAGAUGGCACUUUG); qRT-PCR, Western blot; Luciferase reporter assay, Microarray, Western blot, qRT-PCR, Other, HITS-CLIP; PMID 18328430, 19153141, 20190813, 27185265, 28356951, 19422085
- CERS2 (ceramide synthase 2): Western blot; PMID 27099514
- CXCL8 (C-X-C motif chemokine ligand 8): Luciferase reporter assay, qRT-PCR (site ggacaug--ugga-agcacuuuaa); Luciferase reporter assay, qRT-PCR; PMID 24433094
- DAB2 (DAB adaptor protein 2): Flow, Luciferase reporter assay, Microarray, qRT-PCR, Western blot, colony formation (site AUACUUAUUUUCUCAUGCACUUUU, AUACUUAUUUUCUCAUAGCUCUA); Luciferase reporter assay, qRT-PCR, Western blot (site UACUUAUUUUCUCAUGCACUUUU, UACUUAUUUUCUCAUAGCUCUAU); PMID 24037530, 25892549
- E2F1 (E2F transcription factor 1): Luciferase reporter assay, Western blot; Luciferase reporter assay, Microarray, Western blot; Luciferase reporter assay, Western blot, Microarray, Other, Sequencing, HITS-CLIP; PMID 19486339, 18328430, 19815577
- FOXA1 (forkhead box A1): Luciferase reporter assay, qRT-PCR, Western blot; PMID 27829043
- FOXO3 (forkhead box O3): Luciferase reporter assay; PMID 25823655
- HIF1A (hypoxia inducible factor 1 subunit alpha): Luciferase reporter assay, Western blotting, qRT-PCR (site TTTTATGCACTTTGTCGC); PMID 37029581
- IGF2BP1 (insulin like growth factor 2 mRNA binding protein 1): Luciferase reporter assay, Western blotting, Immunoprecipitaion (IP), RNA-seq, qRT-PCR; PMID 32761127
- ITGB8 (integrin subunit beta 8): Luciferase reporter assay, qRT-PCR, Western blot (site AGACTAGTGTCGTTGTAGCACTTT, AGACTAGTGTCGTTGTAGGTGAAT); PMID 20956944
- KAT2B (lysine acetyltransferase 2B): Western blot, Luciferase reporter assay; PMID 18728182
- KDM6B (lysine demethylase 6B): Luciferase reporter assay, Western blotting, qRT-PCR, CLIP-seq (site UGUCGUGAAAC); PMID 38218880
- LATS2 (large tumor suppressor kinase 2): Luciferase reporter assay, qRT-PCR, Western blot (site GTACAGTTTAGAAAGAGCACTTA); PMID 23111389
- MAP3K2 (mitogen-activated protein kinase kinase kinase 2): HITS-CLIP, PAR-CLIP, luciferasereporterassay, westernblotting, qrt-pcr; PMID 32719439
- MMP3 (matrix metallopeptidase 3): Luciferase reporter assay, qRT-PCR, Western blot; PMID 26175939
- PDCD4 (programmed cell death 4): Luciferase reporter assay, qRT-PCR, Western blot; PMID 27021515
- PHLPP2 (PH domain and leucine rich repeat protein phosphatase 2): Luciferase reporter assay (site AGCACUUU); PMID 25823655
- PTEN (phosphatase and tensin homolog): GFP reporter assay, qRT-PCR, Western blot (site GGAUUAAUAAAGAUGGCACUUUC, GGAUUAAUAAAGAUGCGAGAUAC); Luciferase reporter assay (site GGAUUAAUAAAGAUGGCACUUU); Luciferase reporter assay, qRT-PCR, Western blot (site GGAUUAAUAAAGAUGGCACUUUC); Luciferase reporter assay (site GCACUUU); GFP reporter assay, qRT-PCR, Western blot, HITS-CLIP, Luciferase reporter assay (site GGAUUAAUAAAGAUGGCACUUUC); PMID 22465665, 27119510, 26087719, 25823655, 34162560
- PTENP1 (phosphatase and tensin homolog pseudogene 1): Luciferase reporter assay, qRT-PCR; PMID 28212532
- PURA (purine rich element binding protein A): Luciferase reporter assay; PMID 22835829
- RAB11FIP1 (RAB11 family interacting protein 1): Immunohistochemistry, Luciferase reporter assay, qRT-PCR, Western blot; PMID 27279231
- RHOC (ras homolog family member C): Luciferase reporter assay (site auggucaCAC-ACCAGCACUUUa); PMID 25649143
- RPS6KA4 (ribosomal protein S6 kinase A4): Luciferase reporter assay, Next Generation Sequencing (NGS), qRT-PCR, Western blot; PMID 27350436
- SLC2A4 (solute carrier family 2 member 4): Luciferase reporter assay, qRT-PCR, Western blot (site uucCUUUCCUCUGCAGCACUUUa); PMID 23493574
- SMAD7 (SMAD family member 7): Luciferase reporter assay, qRT-PCR, Western blot; PMID 22286770
- STK11 (serine/threonine kinase 11): Luciferase reporter assay (site GCACUUU); PMID 28382150
- TGFBR2 (transforming growth factor beta receptor 2): ELISA, Immunohistochemistry, Luciferase reporter assay, Microarray, qRT-PCR, Western blot (site UUACCCUCUGCAUUGGAGAGAGGAGUGCUUUA); Sequencing, ELISA, Immunohistochemistry, Luciferase reporter assay, Microarray, qRT-PCR, Western blot, HITS-CLIP, PAR-CLIP; PMID 24606633, 32849363, 33448310
- TP53INP1 (tumor protein p53 inducible nuclear protein 1): Luciferase reporter assay, Western blot (site AUCUGGUGAUGGGGUGGGGCCGUGGCACUUU, CUGAACAAUACAGCACUUU); PMID 18974142
- TUSC2 (tumor suppressor 2, mitochondrial calcium regulator): Luciferase reporter assay, Western blot (site CUAGCCCUGCUAGAGGCUACAGCACUUUA); Luciferase reporter assay, Western blot, Other, Sequencing; PMID 19671678, 20130964
- VEGFA (vascular endothelial growth factor A): ELISA, Luciferase reporter assay (site AGACTCTGCGAGAGCACTTT); Luciferase reporter assay, qRT-PCR, Western blot (site gagacucugcgcagagcacuuug, gagacucugcgcagacaacaaug); PMID 18320040, 26175939
- ZBTB4 (zinc finger and BTB domain containing 4): Luciferase reporter assay, qRT-PCR, Western blot; PMID 22752225
- ZNRF3 (zinc and ring finger 3): Luciferase reporter assay, qRT-PCR, Western blot; PMID 26423400

Tested and not found to be a functional target (1):
- MAPK9 (mitogen-activated protein kinase 9): Luciferase reporter assay; PMID 20065103

Weak evidence from CLASH, PMID 23622248 (176):
ANAPC5, AP1AR, AP2A2, APBB2, APLP2, ARHGAP32, ARL9, ARPC2, ATP5F1B, BAG2, BAZ2A, BIRC5, C6orf62, CAP1, CBX3, CCDC47, CCDC88C, CCT8, CDC16, CDHR1, CLN8, CRELD2, CTC1, DAPK3, DCTN1,
DNMT3B, DVL3, DZIP3, EAPP, EEF1A1, EIF4G2, ELAC2, ELAVL1, ERLIN2, EZH2, FAH, FAM3C, FASN, FOXRED2, GAPDH, GARS1, GLI3, GPS1, GRID2IP, GRSF1, H1-0, H2AC25, H3C15, H3C2, H4C15,
HDDC2, HDGF, HERPUD1, HK1, HNRNPM, HPS1, HUWE1, IBA57, ICAM4, IGF2, IP6K1, IPO5, ITPA, JUN, KIAA1191, KIFBP, KLB, KLHDC2, KPNA2, LNPK, LOXL1, LRP3, MAD2L1, MAP3K13, MAP3K4,
MARK2, MCM5, MED21, MFN2, MICALL1, MOB1A, MPG, MT-ATP6, MTSS2, MYO9B, N4BP1, NBEAL2, NBPF15, NOB1, NONO, NPEPPS, NPM1, NR4A1, NTHL1, NUBP1, NUP153, NUP188, NUP205, PFAS, PGAM1,
PGP, PI4KA, PIK3R2, POLE, POLR2A, PPAN, PPM1H, PPTC7, PRKCI, PRPF8, PSMD11, PSMD4, PYGL, RAB8B, RBM23, RFC3, RIF1, RMND5B, RNF220, RNF44, RPL27, RPL30, RPL7A, RPL9, RPS6KA5,
SAMD4B, SEC16A, SEC23IP, SET, SH3BP4, SLC19A1, SLC29A2, SLC9A6, SMG6, SMG7, SND1, SPATA2, STX16, TAF4, TAF8, TBCC, TELO2, TENT4A, TLCD3A, TLE3, TRAK1, TRAM1, TRIM65, TRIM8, TRPC4AP,
TUT1, TYSND1, UBAP2L, UBE2L3, UBE2M, UBE2O, UBN1, UNC45A, UPF1, UQCRC1, VAMP7, VAT1, WAC, XBP1, XYLT2, YWHAQ, ZBTB3, ZBTB7A, ZC3H7A, ZCCHC14, ZIC2, ZNF384, ZNF706, ZNF76, ZNFX1,
ZSWIM1

Weak evidence from HITS-CLIP, PMID 19536157 (10):
ZBED1 ACOX1 FAHD1 KLRD1 CDIPT PEA15 MAPKAPK5 GOLGA2 ZNF454 RFXAP

Weak evidence from HITS-CLIP, PMID 21572407 (2):
ARHGAP42, PCNX2

Weak evidence from HITS-CLIP, PMID 22473208 (282):
VPS13C, PCMTD1, PRNP, GBF1, SMAD5, TRIM32, FBXO10, DDHD1, LPGAT1, CNOT7, ALDH9A1, DYNC1LI2, SQSTM1, ACADSB, E2F5, GNAS, C2orf69, SCAMP2, CAMTA1, POLR3G, NSD2, MSMO1, CCL1, ABHD2, USP3,
SENP1, SACK1D, ATG2A, UBC, BTBD7, VDAC1, ATG14, VTI1A, ADD1, KLHL15, FBXO21, SSX2IP, ZBTB6, PKMYT1, BRMS1L, MKNK2, SKI, TMEM64, CFL2, ATL3, FEZ2, TET3, ITPKB, GAB1, TMEM245,
FAF2, MECP2, RAB30, CEP57, JAK1, ITCH, SCAMP5, USP28, ETF1, RPL17, INPP5F, ENTPD7, MTMR3, TADA2B, PIGO, PPP3R1, NR2C2, EEIG1, ARHGEF18, PPP6C, FMNL3, FAM117B, FBXO48, IFNAR2, M6PR,
ARHGAP35, DNM1L, ATG2B, CMTR2, PRPF4, GID4, KIF23, ZRANB1, WDR37, NPAT, CAMK2N2, MAK16, PTGES3, PRR14L, SAMD9L, BTN3A3, RBM12B, ANKRD13C, BTN3A1, CPOX, AAK1, PIP4K2C, MKRN1, SUSD6, PLXNA1,
GLO1, LAPTM4A, OXR1, GOLGA1, SLC16A9, ANKIB1, ORAI1, LAMC1, ACBD5, HECA, MAP3K3, PANK3, REEP5, TWF1, ZNF800, MLXIP, CMPK1, PNPLA4, PARD6B, AKTIP, TNFAIP1, MAP3K14, SLC35F5, MED17, BTN3A2,
PPP1R3B, TNRC6A, TANC1, ACAP2, CHD9, MIDEAS, ZBTB9, CCDC137, DORIP1, NABP1, PEAK1, FRMD6, ATP6V0E1, TMEM67, CLOCK, USP16, NFATC2IP, TGOLN2, MASTL, SEPTIN2, EIF5A2, PLAGL2, STK17B, DENND5B, ERAP1,
ARAP2, NAA50, MCL1, CYBRD1, EMSY, UXS1, TXLNA, DNAJC27, CASP2, ZNF280B, NCAPD2, RRM2, UBE2Q2, TOPORS, C9orf40, PPP1R12B, ARHGEF7, GNS, TMBIM6, CYLD, U2SURP, TNKS2, POLQ, CCSER2, REV1,
IER3, MXI1, LYSMD3, RAN, RCCD1, E2F3, SMAD6, MAPK1, ZNF770, BAGE5, SACS, SLC4A7, CROT, HCP5, SOD2, NUP98, OCRL, VCPKMT, RAB12, KLHL20, CIT, TMEM123, TTPAL, GPAM, HYCC2,
EEA1, AGFG2, VPS26A, C6orf120, STX6, UBFD1, CRTC3, IFNAR1, NCOA3, GIGYF1, CRK, RAPGEF4, TMEM138, SESN2, TMEM167A, RABEP1, ZNF12, GRPEL2, RUNDC1, WEE1, GABBR1, PIP4K2A, PTGER4, MTF1, NRBP1,
PHF6, RAB22A, HBP1, PFKP, SIKE1, RNF216, PLEKHO2, CTSS, CEP97, WDR89, GBP3, TRAPPC10, TXNIP, FOXK2, MICB, BLOC1S3, TMEM267, FBXO31, RFXANK, SSH2, ORMDL3, LASP1, ANKRD12, ZBTB18, GAK,
ZNF280C, NUP35, CHURC1, NIPA1, TRAPPC14, ZNF597, SLK, SEMA4B, POFUT1, NFAT5, CCP110, SAMTOR, ATP2B1, DUSP18, CHIC1, USP32, HIF1AN, AFF1, TPRG1L, TCF4, SLAIN2, TENT5C, SNTB2, PURB, IQSEC1,
E2F2, CD47, PAFAH1B1, MINK1, CHAF1A, GABPB1, TBC1D17

Weak evidence from HITS-CLIP, PMID 22927820 (6):
CCDC30 ENTPD4 HAS2 MTMR9 SLC35F6 STAC2

Weak evidence from HITS-CLIP, PMID 23313552 (112):
- PRXL2A (peroxiredoxin like 2A)
- MAN2B2 (mannosidase alpha class 2B member 2)
- GDF5-AS1 (GDF5 antisense RNA 1)
- ZNF426 (zinc finger protein 426)
- KLHL27 (kelch like family member 27)
- SH3BP5 (SH3 domain binding protein 5)
- CD28 (CD28 molecule)
- GTF2IRD2B (GTF2I repeat domain containing 2B)
- VPS53 (VPS53 subunit of GARP complex)
- ZBTB25 (zinc finger and BTB domain containing 25)
- ZNF347 (zinc finger protein 347)
- ASB16 (ankyrin repeat and SOCS box containing 16)
- PDE4C (phosphodiesterase 4C)
- DNAL1 (dynein axonemal light chain 1)
- IRAK4 (interleukin 1 receptor associated kinase 4)
- MYLK3 (myosin light chain kinase 3)
- METTL8 (methyltransferase 8, tRNA N3-cytidine)
- RFK (riboflavin kinase)
- TRAF3IP2 (TRAF3 interacting protein 2)
- LGSN (lengsin, lens protein with glutamine synthetase domain)
- TSPAN6 (tetraspanin 6)
- PDHB (pyruvate dehydrogenase E1 subunit beta)
- CCDC125 (coiled-coil domain containing 125)
- THEM4 (thioesterase superfamily member 4)
- MYO1F (myosin IF)
- XTBD1 (XRN2 binding domain containing 1)
- ZNF578 (zinc finger protein 578)
- TRIOBP (TRIO and F-actin binding protein)
- LDHD (lactate dehydrogenase D)
- ACOT9 (acyl-CoA thioesterase 9)
- ABCG8 (ATP binding cassette subfamily G member 8)
- MANEAL (mannosidase endo-alpha like)
- ATP1B3 (ATPase Na+/K+ transporting subunit beta 3)
- ZYG11A (zyg-11 family member A, cell cycle regulator)
- TMOD3 (tropomodulin 3)
- OCIAD1 (OCIA domain containing 1)
- KLF10 (KLF transcription factor 10)
- DCTN5 (dynactin subunit 5)
- LINC00598 (long independently transcribed non-coding RNA 598)
- WWC1 (WW and C2 domain containing 1)
- DNAJB13 (DnaJ heat shock protein family (Hsp40) member B13)
- RBM41 (RNA binding motif protein 41)
- QRFPR (pyroglutamylated RFamide peptide receptor)
- SANBR (SANT and BTB domain regulator of CSR)
- UBOX5 (U-box domain containing 5)
- SLC7A11 (solute carrier family 7 member 11)
- HS3ST1 (heparan sulfate-glucosamine 3-sulfotransferase 1)
- GEMIN8 (gem nuclear organelle associated protein 8)
- H2BC11 (H2B clustered histone 11)
- CPT1A (carnitine palmitoyltransferase 1A)
- ZNF446 (zinc finger protein 446)
- BHMT2 (betaine--homocysteine S-methyltransferase 2)
- LRIF1 (ligand dependent nuclear receptor interacting factor 1)
- ZNF665 (zinc finger protein 665)
- PTGIS (prostaglandin I2 synthase)
- FAAP24 (FA core complex associated protein 24)
- CCDC198 (coiled-coil domain containing 198)
- CXorf38 (chromosome X open reading frame 38)
- RNF115 (ring finger protein 115)
- ABHD18 (abhydrolase domain containing 18)
- SF3B3 (splicing factor 3b subunit 3)
- RNF19B (ring finger protein 19B)
- FKBP14 (FKBP prolyl isomerase 14)
- RTN2 (reticulon 2)
- HOOK3 (hook microtubule tethering protein 3)
- NUDT3 (nudix hydrolase 3)
- ZMAT3 (zinc finger matrin-type 3)
- CPS1 (carbamoyl-phosphate synthase 1)
- BCAS4 (breast carcinoma amplified sequence 4)
- GTF2IRD2 (GTF2I repeat domain containing 2)
- ZNF7 (zinc finger protein 7)
- GTF2H3 (general transcription factor IIH subunit 3)
- STX4 (syntaxin 4)
- MTRFR (mitochondrial translation release factor in rescue)
- MSH3 (mutS homolog 3)
- SERINC1 (serine incorporator 1)
- CCL5 (C-C motif chemokine ligand 5)
- KCNK6 (potassium two pore domain channel subfamily K member 6)
- SLC6A4 (solute carrier family 6 member 4)
- F2RL1 (F2R like trypsin receptor 1)
- TLR7 (toll like receptor 7)
- SLC1A5 (solute carrier family 1 member 5)
- C1orf50 (chromosome 1 open reading frame 50)
- GNB5 (G protein subunit beta 5)
- RPL14 (ribosomal protein L14)
- SUGP1 (SURP and G-patch domain containing 1)
- ISCA2 (iron-sulfur cluster assembly 2)
- CEP104 (centrosomal protein 104)
- DNAJB4 (DnaJ heat shock protein family (Hsp40) member B4)
- PARD3 (par-3 family cell polarity regulator)
- LRRD1 (leucine rich repeats and death domain containing 1)
- ORAI2 (ORAI calcium release-activated calcium modulator 2)
- KCND3 (potassium voltage-gated channel subfamily D member 3)
- MYPN (myopalladin)
- GPRIN3 (GPRIN family member 3)
- LY6G5B (lymphocyte antigen 6 family member G5B)
- EIF2B2 (eukaryotic translation initiation factor 2B subunit beta)
- ESR2 (estrogen receptor 2)
- SLC25A33 (solute carrier family 25 member 33)
- DDI2 (DDI proteasomal shuttling factor 2)
- C14orf119 (chromosome 14 open reading frame 119)
- NUGGC (nuclear GTPase, germinal center associated)
- DRAXIN (dorsal inhibitory axon guidance protein)
- TNIP3 (TNFAIP3 interacting protein 3)
- SYNPO2L (synaptopodin 2 like)
- ANKS4B (ankyrin repeat and sterile alpha motif domain containing 4B)
- UBE2V2 (ubiquitin conjugating enzyme E2 V2)
- CAPZA2 (capping actin protein of muscle Z-line subunit alpha 2)
- ZNF174 (zinc finger protein 174)
- RABGAP1L (RAB GTPase activating protein 1 like)
- BKGD (beta-keto-L-gulonate decarboxylase)
- TENT4B (terminal nucleotidyltransferase 4B)
